Cxcl9: innate immunity interactions
Curated in InnateDB. Organism: Mus musculus.

Ebf1 physically associates with Cxcl9 promoter (physical association; Cxcl9 DNA). chromatin immunoprecipitation assay, fibroblast, bone marrow stromal cell line, PMID 17374609